SKI family transcriptional corepressor 2 (gene SKOR2, UniProt Q2VWA4, HMDBP14502); also called Functional Smad-suppressing element on chromosome 18, LBX1 corepressor 1-like protein, Ladybird homeobox corepressor 1-like protein, Fussel-18

Organism: Homo sapiens
Specific function: Exhibits transcriptional repressor activity (By similarity). Acts as a TGF-beta antagonist in the nervous system.
Domains: c-SKI_SMAD_bind (PF08782), Ski_Sno (PF02437)

Associated metabolites:
TGF-beta

Gene Ontology:
Biological process: regulation of transcription, DNA-dependent; negative regulation of transcription from RNA polymerase II promoter; negative regulation of transforming growth factor beta receptor signaling pathway; negative regulation of BMP signaling pathway
Cellular component: cytoplasm; nucleus; transcription factor complex
Molecular function: RNA polymerase II core promoter proximal region sequence-specific DNA binding; DNA-binding transcription factor activity, RNA polymerase II-specific; sequence-specific double-stranded DNA binding; SMAD binding

References:
PMID 16177791, PMID 16200078